E3 ubiquitin ligase: ASB2 (ankyrin repeat and SOCS box containing 2)
Species: Homo sapiens
Database: UbiBrowser, known E3 ligase substrates
Description: E3 family: SOCS_VHL_BC-box

Substrates (2):
- FLNA (filamin A): ASB2 targets filamins A and B to proteasomal degradation.; PMID 18799729
- FLNB (filamin B): ASB2beta is part of an active E3 ubiquitin ligase complex and targets the actin-binding protein filamin B (FLNb) for proteasomal degradation; PMID 19300455
